Glycogen biosynthesis in Arthrobacter sp. (strain FB24)

Class: Glycan biosynthesis

Member: Glucose-1-phosphate adenylyltransferase, gene glgC (Arth_2140), UniProt A0JWV0, EC 2.7.7.27
  alpha-D-glucose 1-phosphate + ATP + H(+) = ADP-alpha-D-glucose + diphosphate [RHEA:12120]
  Evidence for the pathway: by sequence model
